Organism: Homo sapiens
Source: CollecTRI2
Regulator class: candidate transcription cofactor
Content: signed links from curated resources and from text mining of abstracts (ExTRI2); counts in brackets are statements of an increase or a decrease

Activated targets (2):
- CDT1 (chromatin licensing and DNA replication factor 1): ExTRI2; PMID 36423146
- UBTF (upstream binding transcription factor): ExTRI2; PMID 7491500

Targets with no sign in the literature, given a positive sign by the database's default rules (1):
- CD44 (CD44 molecule (IN blood group)): ExTRI2; PMID 1360540

Regulator: TAF1A (TATA-box binding protein associated factor, RNA polymerase I subunit A)
